bioresmethrin
Rattus norvegicus, Comparative Toxicogenomics Database, MeSH C002842

Bioresmethrin results in increased activity of protein:
- Nr1i2 (PMID 19249324)

Interactions in context:
- CES1 protein results in increased hydrolysis of bioresmethrin (PMID 16387282)
- bioresmethrin binds to and results in increased activity of NR1I2 protein (PMID 31538121)
- bioresmethrin binds to and results in decreased activity of NR1I3 protein (PMID 31538121)
